SynGO synapse annotation of C1qb
GO-CAM causal activity model. Organism: Mus musculus.
Rationale: Figure 6i-k: "Using cryo-immuno electron microscopy, we found that C1q protein was localized to and near to the surfaces of presynaptic and postsynaptic structures" "Dual-immunogold analysis in the dentate gyrus molecular layer of aged mice. C1q immunoreactivity (12 nm gold particles, arrows) was detected in close proximity to both presynaptic (green) and postsynaptic (brown) elements. In contrast, synaptophysin immunoreactivity (6 nm gold particles, white arrowheads) was detected inside clearly identifiable presynaptic terminals as well as associated with unidentifiable structures, likely reflecting presynaptic terminals". Experimental description: M&M: "Cryo-immunogold electron microscopy experiments were performed based on the Tokuyasu technique (Tokuyasu, 1980). Briefly, mice were perfused" antibody: "Mouse C1q was purified from normal mouse serum (Genetex) as previously described (Li et al., 2008)," "Immunization of rabbits with purified mouse C1q and subsequent cloning of anti-C1q antibody producing hybridoma cells was done by Epitomics. Antibody-producing hybridoma clones were further selected by ELISA screening and individual antibody clones were further selected and characterized by SDS-PAGE and immunohistochemistry."

Annotated activities:
1. activity of C1qb [PMID 23946404]
   occurs in: extrinsic component of postsynaptic membrane (part of glutamatergic synapse (part of hippocampal formation)) [PMID 23946404]

Gene products: C1qb